Innate and adaptive immune evasion by dengue virus
Innate and adaptive immune evasion by dengue virus. Michelle Felicia Lee, et al. Front Cell Infect Microbiol. 2022;12:1004608. PMC9523788, F2

Inhibition of IFN α/β (type I IFN) signaling pathways by DENV virus. The pathway of formation for IFN-stimulated gene complex 3 (ISGF3) before translocating into the nucleus to induce IFN-stimulated genes by binding with IFN-stimulated response element (ISRE) is illustrated. DENV antagonizes this pathway by either inhibiting the active phosphorylation of STAT1 (by NS2A, NS4A and NS4B) or by direct degradation of STAT2 (by NS5). This illustrates mechanisms will occur in the absence of enhancing antibodies. IFNAR1, Interferon alpha and beta receptor subunit 1; IFNAR2, Interferon alpha and beta receptor subunit 2; Tyk2, Tyrosine kinase 2; JAK1, Janus kinase 1; IRF9, Interferon regulatory factor 9; NS2A, Non-structural 2A protein; NS4A, Non-structural 4A protein; NS4B, Non-structural 4B protein; NS5, Non-structural 5 protein; STAT1, Signal transducer and activator of transcription 1; STAT2, Signal transducer and activator of transcription 2; ISGs, Interferon-stimulated genes.

Text mining of the figure suggests these Homo sapiens genes: IFNAR1, TYK2, STAT1, JAK1, IRF9
